EC 3.2.1.20: alpha-glucosidase (BRENDA) (part 6 of 27)
Reaction: Hydrolysis of terminal, non-reducing (1->4)-linked alpha-D-glucose residues with release of D-glucose

Substrates and products (continued):
- maltopentaose + H2O -> D-glucose + ?; Aspergillus nidulans, Mortierella alliacea, Purpureocillium lilacinum, Solanum tuberosum, Thermoplasma acidophilum [Kato 2002, Tanaka 2002, Kobayashi 2003, Taylor 2001, Seo 2011]
- maltopentaose + H2O -> D-glucose + ? (assay at 60°C); Caldanaerobacter subterraneus subsp. tengcongensis MB4 [Zhou 2009]
- maltopentaose + H2O -> D-glucose + ? (assay at pH 6.0, 30°C); Quesada gigas [Fonseca 2010]
- maltopentaose + H2O -> D-glucose + ? (preferred substrate); Pyrococcus woesei [Chang 2001]
- maltose + esculin -> ? (transglucosylation); Mucor javanicus [Yamasaki 1973b]
- maltose + H2O -> 2 alpha-D-glucose; Aspergillus fumigatus [Rudick M.J.; Elbein 1974]
- maltose + H2O -> 2 D-glucose; Aspergillus nidulans, Aspergillus nidulans ABPU1, Purpureocillium lilacinum, Purpureocillium lilacinum HKS-124, Trichoderma viride, Trichoderma viride TvMNT7, Saccharolobus solfataricus, Saccharolobus solfataricus MT-4 / DSM 5833, Solanum tuberosum, Sulfurisphaera tokodaii, Ferroplasma acidiphilum, Ferroplasma acidiphilum DSM 12658, Bacillus licheniformis, Bacillus licheniformis KIBGE-IB4, Thermoascus aurantiacus, Thermoascus aurantiacus 179-5, Thermoplasma acidophilum, Aspergillus niger, Pyrobaculum arsenaticum, Pyrobaculum arsenaticum DSM 13514, Alkalihalophilus pseudofirmus, Alkalihalophilus pseudofirmus 703 [Kato 2002, Kobayashi 2003, Shanmugam 2001, Martino 2001, Taylor 2001, Park 2013, Ferrer 2005, Nawaz 2015, Golyshina 2006, Carvalho 2006, Seo 2011, Ma 2017, Jung 2016, Wang 2017b, Zhao 2017]
- maltose + H2O -> 2 D-glucose (assay at pH 6.9, 37°C, reaction stopped by suspension of the mixtures in boiling water for 10 min); Rattus norvegicus [Adisakwattana 2009]
- maltose + H2O -> 2 D-glucose (best substrate); Pyrococcus furiosus [Chang 2001]
- maltose + H2O -> 2 D-glucose (hydrolysis of alpha-1,4-bond); Bacillus thermoamyloliquefaciens [Kashiwabara 2000]
- maltose + H2O -> 2 D-glucose (hydrolysis of the alpha-1,4-glycosidic bond); Entamoeba histolytica, Entamoeba histolytica HM1:IMSS [Bravo-Torres 2004]
- maltose + H2O -> 2 D-glucose (maltose is a glucosyl donor for transglycosylation activity, high activity); Mortierella alliacea, Mortierella alliacea YN-15 [Tanaka 2002]
- maltose + H2O -> 2 D-glucose (preferred substrate); Saccharolobus solfataricus, Saccharolobus solfataricus 98/2 [Chang 2001]
- maltose + H2O -> ?; Apis cerana japonica [Wongchawalit 2006]
- maltose + H2O -> ? (alpha-1,4 linkage, poor substrate); Thermus thermophilus HB27 [Alarico 2008]
- maltose + H2O -> ? (alpha-1,4 linkage, poor substrate. Enzyme can hydrolyze maltose but only at higher substrate and enzyme concentrations); Thermus thermophilus HB8, Thermus thermophilus HB27 [Alarico 2008]
- maltose + H2O -> ? (assay at 65°C, pH 5.0, reaction stopped with Na2CO3); Aspergillus niveus [da Silva 2009]
- maltose + H2O -> ? (low activity); Apis cerana indica [Kaewmuangmoon 2013]
- maltose + H2O -> alpha-D-glucose + D-glucose; Aspergillus awamori, Rana japonica, Bacillus subtilis, Oryctolagus cuniculus, Oryza sativa, [Bacillus] caldovelox, [Bacillus] caldovelox DSM 411, Paecilomyces variotii, Paecilomyces variotii CMI 1696, Escherichia coli, Lipomyces starkeyi, Lipomyces starkeyi CBS 1809, Sus scrofa, Beta vulgaris, Glycine max, Tetrahymena pyriformis, Tetrahymena pyriformis W, Bacillus licheniformis, Allium fistulosum, Saccharomyces cerevisiae, Aspergillus niger, Bacillus sp. (in: Bacteria), Rattus norvegicus, Zea mays, Paenibacillus amylolyticus, Vigna radiata, Solanum tuberosum, Vitis vinifera, Saccharomyces pastorianus, Lentinula edodes, Bacillus amyloliquefaciens, Mucor racemosus, Penicillium oxalicum, Fagopyrum esculentum, Mucor javanicus, Talaromyces purpureogenus, Zea indurata, Bacillus cereus, Saccharomyces logos, Amylomyces rouxii, Homo sapiens, Equus caballus, Saccharomycopsis fibuligera, Saccharomycopsis fibuligera KZ, Thermococcus sp., Thermococcus sp. AN1, Saccharolobus solfataricus, Rhizobium sp., Rhizobium sp. USDA 4280, Hordeum vulgare, Pisum sativum, Dysdercus peruvianus, Oncorhynchus mykiss, Bacillus sp. (in: Bacteria) SAM1606, Thermoanaerobacter thermohydrosulfuricus, Thermoanaerobacter thermohydrosulfuricus 39E, Apis mellifera, Aureobasidium pullulans, Levilactobacillus brevis, Pyrococcus furiosus, Bacteroides thetaiotaomicron, Bacteroides thetaiotaomicron 95-1, Malbranchea cinnamomea, Thermomonospora curvata, Entamoeba histolytica, Entamoeba histolytica HM1:IMSS, Aplysia fasciata, Apis cerana japonica, Cyberlindnera fabianii, Cyberlindnera fabianii J640, Thermoascus aurantiacus, Sulfolobus acidocaldarius, Bifidobacterium longum subsp. Longum, Bifidobacterium longum subsp. Longum JCM1217 [Yamasaki 1977a, Takesue 1996, Schönert 1998, Pereira 1989, Matsui 1988, Yamasaki 1987, Giblin 1987, O'Mahony 1987, Olusanya 1986, Kelly 1985, Yamasaki 1985a, Suzuki 1985a, Suzuki 1985b, Yamasaki 1985b, Banno 1985, Thirunavukkarasu 1984, Suzuki 1984, Brizova 1992, Kelly 1983, Reiss 1981, Matsui 1981, Kelly 1980, Yamasaki 1979, Killilea 1978, Peruffo 1978]
- maltose + H2O -> alpha-D-glucose + D-glucose; further papers [Needleman 1978, Yamasaki 1978, Urlaub 1978, Yamasaki 1977b, Yamasaki 1977c, Yamasaki 1977d, Kanaya 1976, Yamasaki 1973b, Yamasaki 1976b, Chiba 1975, Yamasaki 1974, Chiba 1973, Flores-Carreon 1972, Takahashi 1971, Takahashi 1968, Matsui 1983, Sorensen 1982, Minamiura 1982, Martiniuk 1981, Giudicelli 1980, Chadalavada 1997, Reiser 1995, Piller 1996, Rolfsmeier 1995, Berthelot 1999]
- maltose + H2O -> alpha-D-glucose + D-glucose; further papers [Im 1995, Yamasaki 1991, Beers 1990, Kita 1991, Silva 1995, Mehrani 1993, Muslin 2000, Duan 1995, Nakao 1994, Saha 1991, Kimura 1990, Saha 1993, Schoenert 1999, De Cort 1994, Constantino 1990, Smith 1991, Gupta 1993, Janda 1997, Bravo-Torres 2003, Nishimoto 2001, Andreotti 2006, Giuliano 2004, Wongchawalit 2006, Tadera 2006, Quezada-Calvillo 2007b]
- maltose + H2O -> alpha-D-glucose + D-glucose; further papers [Kim 2008, Kato 2011, Carvalho 2010, Choi 2013, Kim 2017]
- maltose + H2O -> alpha-D-glucose + D-glucose (activity with maltase, no activity with alpha-glucosidase); Bacillus amyloliquefaciens [Fogarty 1985]
- maltose + H2O -> alpha-D-glucose + D-glucose (hydrolyzed by alpha-glucosidase II and III, no activity with alpha-glucosidase I); Saccharomyces cerevisiae [Matsusaka 1977]
- maltose + H2O -> alpha-D-glucose + D-glucose (maltase hydrolyzes maltose preferentially); Bacillus licheniformis [Kelly 1986]
- maltose + H2O -> alpha-D-glucose + D-glucose (preferred substrate); Thermochaetoides thermophila [Giannesi 2006]
- maltose + H2O -> alpha-D-glucose + D-glucose (preferred substrate of both isozymes); Trichomonas vaginalis [Ter Kuile 2000]
- maltose + H2O -> alpha-D-glucose + D-glucose (preferred substrate of isozymes MG4 and MG6); Camelus dromedarius [Mohamed 2007]
- maltose + H2O -> alpha-D-glucose + D-glucose (preferred substrate of wild-type and recombinant enzyme); Aspergillus niger, Aspergillus niger GN-3 [Ogawa 2006]
- maltose + H2O -> alpha-D-glucose + D-glucose (preferred substrate, Asp251 and Trp284 interact with the position 6 OH group of the substrate); Saccharolobus solfataricus [Ernst 2006]
- maltose + H2O -> alpha-D-glucose + D-glucose (preferred substrate, the enzyme shows strict glucose substrate specificity hydrolyzing maltose, as well as longer alpha-1,4-linked maltooligosaccharides); Picrophilus torridus [Angelov 2006]
- maltose + H2O -> D-glucose + ? (assat at 37°C); Dermatophagoides farinae, Tyroborus lini, Tyrophagus putrescentiae, Aleuroglyphus ovatus, Acarus siro, Chortoglyphus arcuatus, Carpoglyphus lactis, Caloglyphus redickorzevi, Lepidoglyphus destructor [Erban 2009]
- maltose + H2O -> D-glucose + ? (assay at 60°C); Caldanaerobacter subterraneus subsp. tengcongensis MB4 [Zhou 2009]
- maltose + H2O -> D-glucose + ? (assay at pH 6.0, 30°C); Quesada gigas [Fonseca 2010]
- maltose + L-ascorbic acid <=> L-ascorbic acid alpha-D-glucoside; Rattus norvegicus [Muto 1990]
- maltose + pyridoxine -> ? (transglucosylation); Mucor javanicus [Yamasaki 1973b]
- maltose + riboflavin -> ?; Talaromyces purpureogenus, Bacillus cereus [Yamasaki 1976b, Yamasaki 1974]
- maltose + riboflavin -> ? (transglucosylation); Mucor javanicus [Yamasaki 1973b]
- maltose + rutin -> ? (transglucosylation); Mucor javanicus [Yamasaki 1973b]
- maltose -> isomaltose (product: main transglucosylation product); Penicillium oxalicum [Yamasaki 1977d]
- maltose -> maltotriose + ?; Mucor javanicus, Talaromyces purpureogenus, Bacillus cereus [Yamasaki 1973b, Yamasaki 1976b, Yamasaki 1974]
- maltose -> maltotriose + ? (product: alpha-glucosyltransfer product); Mucor racemosus [Yamasaki 1977c]
- maltose -> panose + ? (product: alpha-glucosyltransfer product); Oryza sativa [Yamasaki 1987, Yamasaki 1985a]
- maltose -> panose + ? (product: alpha-glucosyltransfer products: panose + isomaltose); Aspergillus awamori, Beta vulgaris [Yamasaki 1977a, Suzuki 1985b]
- maltose -> panose + ? (product: panose + alpha-D-glucose); Aspergillus niger [Duan 1995]
- maltotetraose + 3 H2O -> 4 alpha-D-glucose; Schizosaccharomyces pombe, Panicum miliaceum [Okuyama 2005, Yamasaki 2005]
- maltotetraose + H2O -> ?; Zea mays, Apis cerana japonica, Thermoascus aurantiacus, Thermoascus aurantiacus CBMAI 756, Sulfurisphaera tokodaii, Sulfurisphaera tokodaii 7 [Matsui 1981, Wongchawalit 2006, Carvalho 2010, Park 2013]
- maltotetraose + H2O -> ? (low activity); Apis cerana indica [Kaewmuangmoon 2013]
- maltotetraose + H2O -> ? (very low activity); Ferroplasma acidiphilum, Ferroplasma acidiphilum DSM 12658 [Ferrer 2005, Golyshina 2006]
- maltotetraose + H2O -> alpha-D-glucose; Oryctolagus cuniculus, Oryza sativa, Paecilomyces variotii, Paecilomyces variotii CMI 1696, Glycine max, Sus scrofa, Equus caballus, Homo sapiens, Saccharolobus solfataricus, Hordeum vulgare, Beta vulgaris, Aspergillus niger, Dysdercus peruvianus, Thermoanaerobacter thermohydrosulfuricus, Thermoanaerobacter thermohydrosulfuricus 39E, Apis mellifera, Aureobasidium pullulans, Bacillus subtilis, Bacteroides thetaiotaomicron, Bacteroides thetaiotaomicron 95-1, Thermomonospora curvata, Trichomonas vaginalis, Apis cerana japonica, Sulfolobus acidocaldarius [Pereira 1989, Matsui 1988, O'Mahony 1987, Yamasaki 1985a, Yamasaki 1985b, Takahashi 1971, Sorensen 1982, Giudicelli 1980, Chadalavada 1997, Rolfsmeier 1995, Im 1995, Yamasaki 1991, Kita 1991, Silva 1995, Saha 1991, Kimura 1990, Saha 1993, Schoenert 1999, Smith 1991, Janda 1997, Nishimoto 2001, Ter Kuile 2000, Wongchawalit 2006, Choi 2013]
- maltotetraose + H2O -> alpha-D-glucose (54% of the activity with maltose); Picrophilus torridus [Angelov 2006]
- maltotetraose + H2O -> alpha-D-glucose + ?; Bifidobacterium longum subsp. Longum [Kim 2017]
- maltotetraose + H2O -> D-glucose + ?; Thermoplasma acidophilum [Seo 2011]
- maltotetraose + H2O -> D-glucose + ? (assay at 60°C); Caldanaerobacter subterraneus subsp. tengcongensis MB4 [Zhou 2009]
- maltotetraose + H2O -> D-glucose + ? (assay at pH 6.0, 30°C); Quesada gigas [Fonseca 2010]
- maltotetraose + H2O -> maltotriose + D-glucose; Aspergillus nidulans, Mortierella alliacea, Purpureocillium lilacinum, Solanum tuberosum [Kato 2002, Tanaka 2002, Kobayashi 2003, Taylor 2001]
- maltotriitol + H2O -> ?; Homo sapiens [Minamiura 1982]
- maltotriose + 2 H2O -> 3 alpha-D-glucose; Schizosaccharomyces pombe, Panicum miliaceum [Okuyama 2005, Yamasaki 2005]
- maltotriose + 2 H2O -> 3 alpha-D-glucose (preferred substrate); Phaffia rhodozyma [Marin 2006]

References:
[Yamasaki 1977a] Yamasaki, Y.; Suzuki, Y.; Ozawa, J. Three forms of alpha-glucosidase and a glucoamylase from Aspergillus awamori (1977), Agric. Biol. Chem., 41, 2149-2161.
[Takesue 1996] Takesue, Y.; Takesue, S. Purification and characterization of alpha-glucosidase complex from the intestine of the frog, Rana japonica (1996), Biochim. Biophys. Acta, 1296, 152-158.
[Muto 1990] Muto, N.; Nakamura, T.; Yamamoto, I. Enzymatic formation of a nonreducing L-ascorbic acid alpha-glucoside: purification and properties of alpha-glucosidases catalyzing site-specific transglucosylation from rat small intestine (1990), J. Biochem., 107, 222-227.
[Schönert 1998] Schönert, S.; Buder, T.; Dahl, M.K. Identification and enzymatic characterization of the maltose-inducible alpha-glucosidase MalL (sucrase-isomaltase-maltase) of Bacillus subtilis (1998), J. Bacteriol., 180, 2574-2578.
[Pereira 1989] Pereira, B.; Sivakami, S. Neutral maltase/glucoamylase from rabbit renal cortex (1989), Biochem. J., 261, 43-47.
[Matsui 1988] Matsui, H.; Ito, H.; Chiba, S. Low molecular-activity alpha-glucosidase from ungerminated rice seed (1988), Agric. Biol. Chem., 52, 1859-1860.
[Yamasaki 1987] Yamasaki, Y.; Konno, H. Purification and properties of wall-bound alpha-glucosidase from suspension-cultured rice cells (1987), Agric. Biol. Chem., 51, 3239-3244.
[Giblin 1987] Giblin, M.; Kelly, C.T.; Fogarty, W.M. Thermostable alpha-glucosidase produced by Bacillus caldovelox DSM411 (1987), Can. J. Microbiol., 33, 614-618.
[O'Mahony 1987] O'Mahony, M.R.; Kelly, C.T.; Fogarty, W.M. Purification and characterization of the extracellular maltase of Paecilomyces varioti CMI 16196 (1987), Biotechnol. Lett., 9, 317-322.
[Olusanya 1986] Olusanya, O.; Olutiola, P.O. Characterization of maltase from enteropathogenic Escherichia coli (1986), FEMS Microbiol. Lett., 36, 239-244.
[Kelly 1986] Kelly, C.T.; Giblin, M.; Fogarty, W.M. Resolution, purification, characterization of two extracellular glucohydrolases, alpha-glucosidase and maltase, of Bacillus licheniformis (1986), Can. J. Microbiol., 32, 342-347.
[Kelly 1985] Kelly, C.T.; Moriarty, M.E.; Fogarty, W.M. Thermostable extracellular alpha-amylase and alpha-glucosidase of Lipomyces starkeyi (1985), Appl. Microbiol. Biotechnol., 22, 352-358.
[Fogarty 1985] Fogarty, W.M.; Kelly, C.T.; Kadam, S.K. Separation and characterization of an alpha-glucosidase and maltase from Bacillus amyloliquefaciens (1985), Can. J. Microbiol., 31, 670-674.
[Yamasaki 1985a] Yamasaki, Y.; Konno, H. Three forms of alpha-glucosidase from suspension-cultured rice cells (1985), Agric. Biol. Chem., 49, 3383-3390.
[Suzuki 1985a] Suzuki, Y.; Uchida, K. Multiple forms of alpha-glucosidase from pig duodenum (1985), Agric. Biol. Chem., 49, 1573-1581.
[Suzuki 1985b] Suzuki, Y.; Uchida, K. An alpha-glucosidase from endosperm of germinating edible beet seeds (1985), Agric. Biol. Chem., 49, 863-865.
[Yamasaki 1985b] Yamasaki, Y.; Konno, H. Two forms of alpha-glucosidase from soybean callus (1985), Agric. Biol. Chem., 49, 849-850.
[Banno 1985] Banno, Y.; Nozawa, Y. Purification and characterization of lysosomal alpha-glucosidase secreted by eukaryote Tetrahymena (1985), J. Biochem., 97, 409-418.
[Thirunavukkarasu 1984] Thirunavukkarasu, M.; Priest, F.G. Purification and characterization of an extracellular and a cellular alpha-glucosidase from Bacillus licheniformis (1984), J. Gen. Microbiol., 130, 3135-3141.
[Suzuki 1984] Suzuki, Y.; Uchida, K. Three forms of alpha-glucosidase from welsh onion (Allium fistulosum L.) (1984), Agric. Biol. Chem., 48, 1343-1345.
[Brizova 1992] Brizova, K.; Kralova, B.; Demnerova, K. Isolation and characterization of alpha-glucosidase from Aspergillus niger (1992), J. Chromatogr., 593, 125-131.
[Kelly 1983] Kelly, C.T.; O'Reilly, F.; Fogarty, W.M. Extracellular alpha-glucosidase of an alkalophilic microorganism, Bacillus sp. ATCC 21591 (1983), FEMS Microbiol. Lett., 20, 55-59.
[Reiss 1981] Reiss, U.; Sacktor, B. Kidney brush border membrane maltase: purification and properties (1981), Arch. Biochem. Biophys., 209, 342-348.
[Matsui 1981] Matsui, H.; Yazawa, I.; Chiba, S. Purification and substrate specificity of sweet corn alpha-glucosidase (1981), Agric. Biol. Chem., 45, 887-894.
[Kelly 1980] Kelly, C.T.; Heffernan, M.E.; Fogarty, W.M. A novel alpha-glucosidase produced by Bacillus amylolyticus (1980), Biotechnol. Lett., 2, 351-356.
[Yamasaki 1979] Yamasaki, Y.; Suzuki, Y. Purification and properties of three forms of alpha-glucosidase from germinated green gram (Phaseolus vidissimus Ten.) (1979), Agric. Biol. Chem., 43, 481-489.
[Killilea 1978] Killilea, S.D.; Clancy, M.J. Properties of potato alpha-glucosidase (1978), Phytochemistry, 17, 1429-1431.
[Peruffo 1978] Peruffo, A.D.B.; Renosto, F.; Pallavicini, C. alpha-Glucosidase from grape berries: partial purification and characterization (1978), Planta, 142, 195-201.
[Needleman 1978] Needleman, R.B.; Federoff, H.J.; Eccleshall, T.R.; Buchferer, B.; Marmur, J. Purification and characterization of an alpha-glucosidase from Saccharomyces carlsbergensis (1978), Biochemistry, 17, 4657-4661.
[Yamasaki 1978] Yamasaki, Y.; Suzuki, Y. Purification and properties of alpha-glucosidase and glucoamylase from Lentinus edodes (Berk.) Sing. (1978), Agric. Biol. Chem., 42, 971-980.
[Urlaub 1978] Urlaub, H.; Woeber, G. alpha-Glucosidase, a membrane-bound enzyme of alpha-glucan metabolism in Bacillus amyloliquefaciens. Purification and partial characterization (1978), Biochim. Biophys. Acta, 522, 161-173.
[Matsusaka 1977] Matsusaka, K.; Chiba, S.; Shimomura, T. Purification and substrate specificity of brewer's yeast alpha-glucosidase (1977), Agric. Biol. Chem., 41, 1917-1923.
[Yamasaki 1977b] Yamasaki, Y.; Suzuki, Y.; Ozawa, J. Purification and properties of alpha-glucosidase from Mucor racemosus (1977), Agric. Biol. Chem., 41, 1553-1558.
[Yamasaki 1977c] Yamasaki, Y.; Suzuki, Y.; Ozawa, J. Certain properties of alpha-glucosidase from Mucor racemosus (1977), Agric. Biol. Chem., 41, 1559-1565.
[Yamasaki 1977d] Yamasaki, Y.; Suzuki, Y.; Ozawa, J. Purification and properties of alpha-glucosidase from Penicillium oxalicum (1977), Agric. Biol. Chem., 41, 1451-1458.
[Kanaya 1976] Kanaya, K.I.; Chiba, S.; Shimomura, T.; Nishi, K. Improved method for purification of buckwheat alpha-glucosidase and some kinetic properties (1976), Agric. Biol. Chem., 40, 1929-1936.
[Yamasaki 1973b] Yamasaki, Y.; Miyake, T.; Suzuki, Y. Properties of crystalline alpha-glucosidase from Mucor javanicus (1973), Agric. Biol. Chem., 37, 251-259.
[Yamasaki 1976b] Yamasaki, Y.; Suzuki, Y.; Ozawa, J. Purification and properties of alpha-glucosidase from Penicillium purpurogenum (1976), Agric. Biol. Chem., 40, 669-676.
[Chiba 1975] Chiba, S.; Shimomura, T. Purification and some properties of flint corn alpha-glucosidase (1975), Agric. Biol. Chem., 39, 1033-1040.
[Yamasaki 1974] Yamasaki, Y.; Suzuki, Y. Purification and properties of alpha-glucosidase from Bacillus cereus (1974), Agric. Biol. Chem., 38, 443-454.
[Rudick M.J.; Elbein 1974] Rudick M.J.; Elbein, A.D. Glycoprotein enzymes secreted by Aspergillus fumigatus. Purification and properties of alpha-glucosidase (1974), Arch. Biochem. Biophys., 161, 281-290.
[Chiba 1973] Chiba, S.; Saeki, T.; Shimomura, T. Purification and some properties of Saccharomyces logos alpha-glucosidase (1973), Agric. Biol. Chem., 37, 1823-1829.
[Flores-Carreon 1972] Flores-Carreon, A.; Ruiz-Herrera, J. Purification and characterization of alpha-glucosidase from Mucor rouxii (1972), Biochim. Biophys. Acta, 258, 496-505.
[Takahashi 1971] Takahashi, N.; Shimomura, T.; Chiba, S. Studies on alpha-glucosidase in rice. Part I. Isolation and some properties of alpha-glucosidase I and alpha-glucosidase II (1971), Agric. Biol. Chem., 35, 2015-2024.
[Takahashi 1968] Takahashi, M.; Shimomura, T. Biochemical studies on alpha-glucosidase from buckwheat (Fagopyrum esculentum Mönch). Part II. Purification of buckwheat alpha-glucosidase and some properties on maltose and soluble starch (1968), Agric. Biol. Chem., 32, 929-939.
[Matsui 1983] Matsui, H.; Chiba, S. Purification and some properties of pig liver acid alpha-glucosidase (1983), Agric. Biol. Chem., 47, 707-713.
[Sorensen 1982] Sorensen, S.H.; Noren, O.; Sjoestroem, H.; Danielsen, E.M. Amphiphilic pig intestinal microvillus maltase/glucoamylase. Structure and specificity (1982), Eur. J. Biochem., 126, 559-568.
[Minamiura 1982] Minamiura, N.; Matoba, K.; Nishinaka, H.; Yamamoto, T. Identity of alpha-glucosidase of human kidney with urine F-1 alpha-glucosidase (1982), J. Biochem., 91, 809-816.
[Martiniuk 1981] Martiniuk, F.; Hirschhorn, R. Characterization of neutral isozymes of human alpha-glucosidase: differences in substrate specificity, molecular weight and electrophoretic mobility (1981), Biochim. Biophys. Acta, 658, 248-261.
[Giudicelli 1980] Giudicelli, J.; Emiliozzi, R.; Vannier, C.; de Burlet, G.; Sudaka, P. Purification by affinity chromatography and characterization of a neutral alpha-glucosidase from horse kidney (1980), Biochim. Biophys. Acta, 612, 85-96.
[Chadalavada 1997] Chadalavada, D.M.; Sivakami, S. Purification and biochemical characterisation of human placental acid alpha-glucosidase (1997), Biochem. Mol. Biol. Int., 42, 1051-1061.
[Reiser 1995] Reiser, V.; Gasperik, J. Purification and characterization of the cell-wall-associated and extracellular alpha-glucosidase from Saccharomyces fibuligera (1995), Biochem. J., 308, 753-760.
[Piller 1996] Piller, K.; Daniel, R.M.; Petach, H.H. Properties and stabilization of an extracellular alpha-glucosidase from the extremely thermophilic archaebacteria Thermococcus strain AN1: enzyme activity at 130¦C (1996), Biochim. Biophys. Acta, 1292, 197-205.
[Rolfsmeier 1995] Rolfsmeier, M.; Blum, P. Purification and characterization of a maltase from the extremely thermophilic crenarchaeote Sulfolobus solfataricus (1995), J. Bacteriol., 177, 482-485.
[Berthelot 1999] Berthelot, K.; Delmotte, F.M. Purification and characterization of an alpha-glucosidase from Rhizobium sp. (Robinia pseudoacacia L.) strain USDA 4280 (1999), Appl. Environ. Microbiol., 65, 2907-2911.
[Im 1995] Im, H.; Henson, C.A. Characterization of high pI alpha-glucosidase from germinated barley seeds: substrate specificity subsite affinities and active-site residues (1995), Carbohydr. Res., 277, 145-159.
[Yamasaki 1991] Yamasaki, Y.; Konno, H. Purification and properties of alpha-glucosidase from suspension-cultured sugar-beet cells (1991), Phytochemistry, 30, 2861-2863.
[Beers 1990] Beers, E.P.; Duke, S.H.; Henson, C.A. Partial characterization and subcellular localization of three alpha-glucosidase isoforms in pea (Pisum sativum L.) seedlings (1990), Plant Physiol., 94, 738-744.
[Kita 1991] Kita, A.; Matsui, H.; Somoto, A.; Kimura, A.; Takata, M.; Chiba, S. Substrate specificity and subsite affinities of crystalline alpha-glucosidase from Aspergillus niger (1991), Agric. Biol. Chem., 55, 2327-2335.
[Silva 1995] Silva, C.P.; Terra, W.R. An alpha-glucosidase from perimicrovillar membranes of Dysdercus peruvianus (hemiptera: pyrrhocoridae) midgut cells. Purification and properties (1995), Insect Biochem. Mol. Biol., 25, 487-494.
[Mehrani 1993] Mehrani, H.; Storey, K.B. Characterization of alpha-glucosidases from rainbow trout liver (1993), Arch. Biochem. Biophys., 306, 188-194.
[Muslin 2000] Muslin, E.H.; Kanikula, A.M.; Clark, S.E.; Henson, C.A. Overexpression, purification, and characterization of a barley alpha-glucosidase secreted by Pichia pastoris (2000), Protein Expr. Purif., 18, 20-26.
[Duan 1995] Duan, K.J.; Sheu, D.C.; Lin, C.T. Transglucosylation of a fungal alpha-glucosidase. The enzyme properties and correlation of isomaltooligosaccharide production (1995), Ann. N. Y. Acad. Sci., 750, 325-328.
[Nakao 1994] Nakao, M.; Nakayama, T.; Harada, M.; Kakudo, A.; Ikemoto, H.; Kobayashi, S.; Shibano, Y. Purification and characterization of a Bacillus sp. SAM1606 thermostable alpha-glucosidase with transglucosylation activity (1994), Appl. Microbiol. Biotechnol., 41, 337-343.
[Saha 1991] Saha, B.C.; Zeikus, J.G. Characterization of thermostable alpha-glucosidase from Clostridium thermosulfuricum 39E (1991), Appl. Microbiol. Biotechnol., 35, 568-571.
[Kimura 1990] Kimura, A.; Takewaki, S.; Matsui, H.; Kubota, M.; Chiba, S. Allosteric properties, substrate specificity and subsite affinities of honeybee alpha-glucosidase I (1990), J. Biochem., 107, 762-768.
[Saha 1993] Saha, B.C.; Bothast, R.J. Production and characteristics of an intracellular alpha-glucosidase from a color variant strain of Aureobasidium pullulans (1993), Curr. Microbiol., 27, 73-77.
[Schoenert 1999] Schoenert, S.; Buder, T.; Dahl, M.K. Properties of maltose-inducible alpha-glucosidase MalL (sucrase-isomaltase-maltase) in Bacillus subtilis: evidence for its contribution to maltodextrin utilization (1999), Res. Microbiol., 150, 167-177.
[De Cort 1994] De Cort, S.; Shantha Kumara, H.M.C.; Verachtert, H. Localization and characterization of alpha-glucosidase activity in Lactobacillus brevis (1994), Appl. Environ. Microbiol., 60, 3074-3078.
[Constantino 1990] Constantino, H.R.; Brown, S.H.; Kelly, R.M. Purification and characterization of an alpha-glucosidase from a hyperthermophilic archaebacterium, Pyrococcus furiosus, exhibiting a temperature optimum of 105 to 115¦C (1990), J. Bacteriol., 172, 3654-3660.
[Smith 1991] Smith, K.A.; Salyers, A.A. Characterization of a neopullulanase and an alpha-glucosidase from Bacteroides thetaiotaomicron 95-1 (1991), J. Bacteriol., 173, 2962-2968.
[Gupta 1993] Gupta, A.K.; Gautam, S.P. Purification and properties of an extracellular alpha-glucosidase from the thermophilic fungus Malbranchea sulfurea (1993), J. Gen. Microbiol., 139, 963-967.
[Janda 1997] Janda, L.; Pavelka, T.; Tichy, P.; Spizek, J.; Petricek, M. Production and properties of alpha-glucosidase from the thermotolerant bacterium Thermomonospora curvata (1997), J. Appl. Microbiol., 83, 470-476.
[Bravo-Torres 2003] Bravo-Torres, J.C.; Calvo-Mendez, C.; Flores-Carreon, A.; Lopez-Romero, E. Purification and biochemical characterization of a soluble alpha-glucosidase from the parasite Entamoeba histolytica (2003), Antonie van Leeuwenhoek, 84, 169-178.
[Kato 2002] Kato, N.; Suyama, S.; Shirokane, M.; Kato, M.; Kobayashi, T.; Tsukagoshi, N. Novel alpha-glucosidase from Aspergillus nidulans with strong transglycosylation activity (2002), Appl. Environ. Microbiol., 68, 1250-1256.
[Kashiwabara 2000] Kashiwabara, S.I.; Azuma, S.; Tsuduki, M.; Suzuki, Y. The primary structure of the subunit in Bacillus thermoamyloliquefaciens KP1071 molecular weight 540,000 homohexameric alpha-glucosidase II belonging to the glycosyl hydrolase family 31 (2000), Biosci. Biotechnol. Biochem., 64, 1379-1393.
[Nishimoto 2001] Nishimoto, M.; Kubota, M.; Tsuji, M.; Mori, H.; Kimura, A.; Matsui, H.; Chiba, S. Purification and substrate specificity of honeybee, Apis mellifera L., alpha-glucosidase III (2001), Biosci. Biotechnol. Biochem., 65, 1610-1616.
[Tanaka 2002] Tanaka, Y.; Aki, T.; Hidaka, Y.; Furuya, Y.; Kawamoto, S.; Shigeta, S.; Ono, K.; Suzuki, O. Purification and characterization of a novel fungal alpha-glucosidase from Mortierella alliacea with high starch-hydrolytic activity (2002), Biosci. Biotechnol. Biochem., 66, 2415-2423.
[Kobayashi 2003] Kobayashi, I.; Tokuda, M.; Hashimoto, H.; Konda, T.; Nakano, H.; Kitahata, S. Purification and characterization of a new type of alpha-glucosidase from Paecilomyces lilacinus that has transglucosylation activity to produce alpha-1,3- and alpha-1,2-linked oligosaccharides (2003), Biosci. Biotechnol. Biochem., 67, 29-35.
[Bravo-Torres 2004] Bravo-Torres, J.C.; Villagomez-Castro, J.C.; Calvo-Mendez, C.; Flores-Carreon, A.; Lopez-Romero, E. Purification and biochemical characterisation of a membrane-bound alpha-glucosidase from the parasite Entamoeba histolytica (2004), Int. J. Parasitol., 34, 455-462.
[Shanmugam 2001] Shanmugam, V.; Sriram, S.; Babu, S.; Nandakumar, R.; Raguchander, T.; Balasubramanian, P.; Samiyappan, R. Purification and characterization of an extracellular alpha-glucosidase protein from Trichoderma viride which degrades a phytotoxin associated with sheath blight disease in rice (2001), J. Appl. Microbiol., 90, 320-329.
[Ter Kuile 2000] Ter Kuile, B.H.; Hrdy, I.; Sanchez, L.B.; Muller, M. Purification and specificity of two alpha-glucosidase isoforms of the parasitic protist Trichomonas vaginalis (2000), J. Eukaryot. Microbiol., 47, 440-442.
[Martino 2001] Martino, A.; Schiraldi, C.; Fusco, S.; Di Lernia, I.; Costabile, T.; Pellicano, T.; Marotta, M.; Generoso, M.; van der Oost, J.; Sensen, C.W.; Charlebois, R.L.; Moracci, M.; Rossi, M.; De Rosa, M. Properties of the recombinant alpha-glucosidase from Sulfolobus solfataricus in relation to starch processing (2001), J. Mol. Catal. B, 11, 787-794.
[Chang 2001] Chang, S.T.; Parker, K.N.; Bauer, M.W.; Kelly, R.M. alpha-Glucosidase from Pyrococcus furiosus (2001), Methods Enzymol., 330, 260-269.
[Taylor 2001] Taylor, M.A.; Ross, H.A.; McRae, D.; Wright, F.; Viola, R.; Davies, H.V. Copy-DNA cloning and characterisation of a potato alpha-glucosidase: expression in Escherichia coli and effects of down-regulation in transgenic potato (2001), Planta, 213, 258-264.
[Okuyama 2005] Okuyama, M.; Tanimoto, Y.; Ito, T.; Anzai, A.; Mori, H.; Kimura, A.; Matsui, H.; Chiba, S. Purification and characterization of the hyper-glycosylated extracellular alpha-glucosidase from Schizosaccharomyces pombe (2005), Enzyme Microb. Technol., 37, 472-480.
[Ogawa 2006] Ogawa, M.; Nishio, T.; Minoura, K.; Uozumi, T.; Wada, M.; Hashimoto, N.; Kawachi, R.; Oku, T. Recombinant alpha-glucosidase from Aspergillus niger. Overexpression by Emericella nidulans, purification and characterization (2006), J. Appl. Glycosci., 53, 13-16.
[Andreotti 2006] Andreotti, G.; Giordano, A.; Tramice, A.; Mollo, E.; Trincone, A. Hydrolyses and transglycosylations performed by purified alpha-D-glucosidase of the marine mollusc Aplysia fasciata (2006), J. Biotechnol., 122, 274-284.
[Ernst 2006] Ernst, H.A.; Lo Leggio, L.; Willemoes, M.; Leonard, G.; Blum, P.; Larsen, S. Structure of the Sulfolobus solfataricus alpha-glucosidase: implications for domain conservation and substrate recognition in GH31 (2006), J. Mol. Biol., 358, 1106-1124.
[Yamasaki 2005] Yamasaki, Y.; Fujimoto, M.; Kariya, J.; Konno, H. Purification and characterization of an alpha-glucosidase from germinating millet seeds (2005), Phytochemistry, 66, 851-857.
[Marin 2006] Marin, D.; Linde, D.; Lobato, M.F. Purification and biochemical characterization of an alpha-glucosidase from Xanthophyllomyces dendrorhous (2006), Yeast, 23, 117-125.
[Giuliano 2004] Giuliano, M.; Schiraldi, C.; Marotta, M.R.; Hugenholtz, J.; De Rosa, M. Expression of Sulfolobus solfataricus alpha-glucosidase in Lactococcus lactis (2004), Appl. Microbiol. Biotechnol., 64, 829-832.
[Wongchawalit 2006] Wongchawalit, J.; Yamamoto, T.; Nakai, H.; Kim, Y.M.; Sato, N.; Nishimoto, M.; Okuyama, M.; Mori, H.; Saji, O.; Chanchao, C.; Wongsiri, S.; Surarit, R.; Svasti, J.; Chiba, S.; Kimura, A. Purification and characterization of alpha-glucosidase I from Japanese honeybee (Apis cerana japonica) and molecular cloning of its cDNA (2006), Biosci. Biotechnol. Biochem., 70, 2889-2898.
[Mohamed 2007] Mohamed, S.A.; Fahmy, A.S.; Salah, H.A. Disaccharidase activities in camel small intestine: Biochemical investigations of maltase-glucoamylase activity (2007), Comp. Biochem. Physiol. B, 146B, 124-130.
[Angelov 2006] Angelov, A.; Putyrski, M.; Liebl, W. Molecular and biochemical characterization of alpha-glucosidase and alpha-mannosidase and their clustered genes from the thermoacidophilic archaeon Picrophilus torridus (2006), J. Bacteriol., 188, 7123-7131.
[Tadera 2006] Tadera, K.; Minami, Y.; Takamatsu, K.; Matsuoka, T. Inhibition of alpha-glucosidase and alpha-amylase by flavonoids (2006), J. Nutr. Sci. Vitaminol., 52, 149-153.
[Quezada-Calvillo 2007b] Quezada-Calvillo, R.; Robayo-Torres, C.C.; Ao, Z.; Hamaker, B.R.; Quaroni, A.; Brayer, G.D.; Sterchi, E.E.; Baker, S.S.; Nichols, B.L. Luminal substrate 'brake' on mucosal maltase-glucoamylase activity regulates total rate of starch digestion to glucose (2007), J. Pediatr. Gastroenterol. Nutr., 45, 32-43.
[Giannesi 2006] Giannesi, G.C.; Polizeli, M.de L.; Terenzi, H.F.; Jorge, J.A. A novel alpha-glucosidase from Chaetomium thermophilum var. coprophilum that converts maltose into trehalose: Purification and partial characterisation of the enzyme (2006), Process Biochem., 41, 1729-1735.
[Alarico 2008] Alarico, S.; da Costa, M.S.; Empadinhas, N. Molecular and physiological role of the trehalose-hydrolyzing alpha-glucosidase from Thermus thermophilus HB27 (2008), J. Bacteriol., 190, 2298-2305.
[Kim 2008] Kim, K.Y.; Nam, K.A.; Kurihara, H.; Kim, S.M. Potent alpha-glucosidase inhibitors purified from the red alga Grateloupia elliptica (2008), Phytochemistry, 69, 2820-2825.
[da Silva 2009] da Silva, T.M.; Michelin, M.; Damasio, A.R.; Maller, A.; Almeida, F.B.; Ruller, R.; Ward, R.J.; Rosa, J.C.; Jorge, J.A.; Terenzi, H.F.; Polizeli, M.d.e..L. Purification and biochemical characterization of a novel alpha-glucosidase from Aspergillus niveus (2009), Antonie van Leeuwenhoek, 96, 569-578.
[Erban 2009] Erban, T.; Erbanova, M.; Nesvorna, M.; Hubert, J. The importance of starch and sucrose digestion in nutritive biology of synanthropic acaridid mites: alpha-amylases and alpha-glucosidases are suitable targets for inhibitor-based strategies of mite control (2009), Arch. Insect Biochem. Physiol., 71, 139-158.
[Fonseca 2010] Fonseca, F.V.; Silva, J.R.; Samuels, R.I.; DaMatta, R.A.; Terra, W.R.; Silva, C.P. Purification and partial characterization of a midgut membrane-bound alpha-glucosidase from Quesada gigas (Hemiptera: Cicadidae) (2010), Comp. Biochem. Physiol. B, 155, 20-25.
[Adisakwattana 2009] Adisakwattana, S.; Chantarasinlapin, P.; Thammarat, H.; Yibchok-Anun, S. A series of cinnamic acid derivatives and their inhibitory activity on intestinal alpha-glucosidase (2009), J. Enzyme Inhib. Med. Chem., 24, 1194-1200.
[Zhou 2009] Zhou, C.; Xue, Y.; Zhang, Y.; Zeng, Y.; Ma, Y. Recombinant expression and characterization of Thermoanaerobacter tengcongensis thermostable alpha-glucosidase with regioselectivity for high yield isomaltooligosaccharides synthesis (2009), J. Microbiol. Biotechnol., 19, 1547-1556.
[Kato 2011] Kato, M.; Kitajima, T.; Iefuji, H. Isolation and characterization of glucoamylase from a wastewater treatment yeast Hansenula fabianii J640, and construction of expression vector (2011), Appl. Microbiol. Biotechnol., 90, 981-987.
[Carvalho 2010] Carvalho, A.F.; Boscolo, M.; da Silva, R.; Ferreira, H.; Gomes, E. Purification and characterization of the alpha-glucosidase produced by thermophilic fungus Thermoascus aurantiacus CBMAI 756 (2010), J. Microbiol., 48, 452-459.
[Park 2013] Park, J.E.; Park, S.H.; Woo, J.Y.; Hwang, H.S.; Cha, J.; Lee, H. Enzymatic properties of a thermostable alpha-glucosidase from acidothermophilic crenarchaeon Sulfolobus tokodaii strain 7 (2013), J. Microbiol. Biotechnol., 23, 56-63.
[Choi 2013] Choi, K.H.; Hwang, S.; Cha, J. Identification and characterization of MalA in the maltose/maltodextrin operon of Sulfolobus acidocaldarius DSM639 (2013), J. Bacteriol., 195, 1789-1799.
[Ferrer 2005] Ferrer, M.; Golyshina, O.V.; Plou, F.J.; Timmis, K.N.; Golyshin, P.N. A novel alpha-glucosidase from the acidophilic archaeon Ferroplasma acidiphilum strain Y with high transglycosylation activity and an unusual catalytic nucleophile (2005), Biochem. J., 391, 269-276.
[Nawaz 2015] Nawaz, M.; Karim, A.; Aman, A.; Marchetti, R.; Qader, S.; Molinaro, A. Continuous degradation of maltose: improvement in stability and catalytic properties of maltase (alpha-glucosidase) through immobilization using agar-agar gel as a support (2015), Bioprocess Biosyst. Eng., 38, 631-638.
[Golyshina 2006] Golyshina, O.V.; Golyshin, P.N.; Timmis, K.N.; Ferrer, M. The 'pH optimum anomaly' of intracellular enzymes of Ferroplasma acidiphilum (2006), Environ. Microbiol., 8, 416-425.
[Kaewmuangmoon 2013] Kaewmuangmoon, J.; Kilaso, M.; Leartsakulpanich, U.; Kimura, K.; Kimura, A.; Chanchao, C. Expression of a secretory alpha-glucosidase II from Apis cerana indica in Pichia pastoris and its characterization (2013), BMC Biotechnol., 13, 16.
[Carvalho 2006] Carvalho, A.F.; Goncalves, A.Z.; da Silva, R.; Gomes, E. A specific short dextrin-hydrolyzing extracellular glucosidase from the thermophilic fungus Thermoascus aurantiacus 179-5 (2006), J. Microbiol., 44, 276-283 .
[Seo 2011] Seo, S.; Choi, K.; Hwang, S.; Kim, J.; Park, C.; Rho, J.; Cha, J. Characterization of the catalytic and kinetic properties of a thermostable Thermoplasma acidophilum alpha-glucosidase and its transglucosylation reaction with arbutin (2011), J. Mol. Catal. B, 72, 305-312 .
[Ma 2017] Ma, M.; Okuyama, M.; Sato, M.; Tagami, T.; Klahan, P.; Kumagai, Y.; Mori, H.; Kimura, A. Effects of mutation of Asn694 in Aspergillus niger alpha-glucosidase on hydrolysis and transglucosylation (2017), Appl. Microbiol. Biotechnol., 101, 6399-6408 .
[Jung 2016] Jung, J.H.; Seo, D.H.; Holden, J.F.; Kim, H.S.; Baik, M.Y.; Park, C.S. Broad substrate specificity of a hyperthermophilic alpha-glucosidase from Pyrobaculum arsenaticum (2016), Food Sci. Biotechnol., 25, 1665-1669 .
[Wang 2017b] Wang, S.; Wang, Q.; Zhou, Y.; Lu, Z.; Zhang, G.; Ma, Y. A new GH13 alpha-glucosidase from alkaliphilic Bacillus pseudofirmus 703 with both exo-alpha-1, 4-glucosidase and oligo-1, 6-glucosidase activities toward amylopectin (2017), Int. J. Biol. Macromol., 101, 973-982 .
[Kim 2017] Kim, N.R.; Jeong, D.W.; Ko, D.S.; Shim, J.H. Characterization of novel thermophilic alpha-glucosidase from Bifidobacterium longum (2017), Int. J. Biol. Macromol., 99, 594-599 .
[Zhao 2017] Zhao, N.; Xu, Y.; Wang, K.; Zheng, S. Synthesis of isomalto-oligosaccharides by Pichia pastoris displaying the Aspergillus niger alpha-glucosidase (2017), J. Agric. Food Chem., 65, 9468-9474 .